RHEA:74587: (+)-exo-beta-bergamotene synthase

Enzyme classification: EC 4.2.3.211, (+)-exo-beta-bergamotene synthase
Equation: (2E,6E)-farnesyl diphosphate = (+)-exo-beta-bergamotene + diphosphate
Left side:
- (2E,6E)-farnesyl diphosphate [2-trans,6-trans-farnesyl diphosphate(3−)]: CHEBI:175763; formula C15H25O7P2, charge -3; SMILES CC(C)=CCC/C(C)=C/CC/C(C)=C/COP(=O)([O-])OP(=O)([O-])[O-]
Right side:
- (+)-exo-beta-bergamotene [(+)-exo-β-bergamotene]: CHEBI:193166; formula C15H24, charge 0; SMILES C=C1CC[C@H]2C[C@@H]1[C@]2(C)CCC=C(C)C
- diphosphate [diphosphate(3−)]: CHEBI:33019; formula HO7P2, charge -3; SMILES O=P([O-])([O-])OP(=O)([O-])O
Reaction SMILES (left to right): CC(C)=CCC/C(C)=C/CC/C(C)=C/COP(=O)([O-])OP(=O)([O-])[O-]>>C=C1CC[C@H]2C[C@@H]1[C@]2(C)CCC=C(C)C.O=P([O-])([O-])OP(=O)([O-])O
Status: approved, chemically balanced.
Cross-references: MetaCyc RXN-23541; KEGG R13104

Enzymes curated in Swiss-Prot (1 proteins, 1 organisms):
- Aspergillus fumigatus (strain ATCC MYA-4609 / CBS 101355 / FGSC A1100 / Af293) (Neosartorya fumigata): af520, Fumagillin beta-trans-bergamotene synthase af520 (M4VQY9; physiological direction left-to-right; experimental; PMID:23488861)

Literature: PMID:23488861
